COL17A1
Organism: Homo sapiens
Protein name: Collagen alpha-1(XVII) chain

Ligands in cell-cell communication lists:
LAMB3 (Laminin subunit beta-3): listed by CellTalkDB, EMBRACE (via LIANA), LRdb, OmniPath ligrecextra, Ramilowski 2015, iTALK; putative; PMID 32196115
LAMC2 (Laminin subunit gamma-2): listed by CellTalkDB, EMBRACE (via LIANA), LRdb, OmniPath ligrecextra, Ramilowski 2015, iTALK; putative; PMID 32196115